One subsystem of Kim2021 - Development of a Genome-Scale Metabolic Model and Phenome Analysis of the Probiotic Escherichia coli Strain Nissle 1917 (BioModels BIOMD0000001062), a genome-scale metabolic model of Escherichia coli: 8 reactions and 8 genes.
The model assigns no subsystems; reactions are grouped by the KEGG pathway of their KEGG reaction, so a group may be only a fragment of its pathway.

reaction | equation | compartment | EC | gene rule | PMID
Glucose-1-phosphate adenylyltransferase | D-Glucose 1-phosphate + ATP + H+ -> ADPglucose + Diphosphate | cytosol | 2.7.7.27 | glgC [ECOLIN_RS19630] | -
Trehalose-6-phosphate hydrolase | Alpha,alpha'-Trehalose 6-phosphate + H2O -> D-Glucose 6-phosphate + D-Glucose | cytosol | 3.2.1.93, 3.2.1.122 | treC [ECOLIN_RS24595] | -
Trehalose-phosphatase | H2O + Alpha,alpha'-Trehalose 6-phosphate -> Trehalose + Phosphate | cytosol | 3.1.3.12 | otsB [ECOLIN_RS10815] | -
Alpha,alpha-trehalase | H2O + Trehalose -> 2 D-Glucose | cytosol | 3.2.1.28 | treF [ECOLIN_RS20130] | -
UTP-glucose-1-phosphate uridylyltransferase (irreversible) | D-Glucose 1-phosphate + H+ + UTP -> Diphosphate + UDPglucose | cytosol | 2.7.7.9, 2.7.7.64 | galU [ECOLIN_RS07480] | -
UDPglucose 6-dehydrogenase | H2O + 2 NAD+ + UDPglucose -> UDP-D-glucuronate + 3 H+ + 2 NADH | cytosol | 1.1.1.22 | ugd [ECOLIN_RS11985] | -
Alpha,alpha-trehalase (periplasm) | H2O + Trehalose -> 2 D-Glucose | periplasm | 3.2.1.28 | treA [ECOLIN_RS07250] | -
UDPglucose pyrophosphohydrolase | H2O + UDPglucose -> D-Glucose 1-phosphate + 2 H+ + UMP | periplasm | 3.6.1.8, 3.6.1.45, 3.6.1.9 | ushA [ECOLIN_RS02845] | -

Subsystem: Starch and sucrose metabolism